Sftpd (MGI:MGI:109515)
GO-CAM causal activity model. Organism: Mus musculus.

Other statements:
- Sftpd (located in cytoplasm (part of left lung epithelium)) [PMID 21408140]
- Sftpd (located in cytoplasm (part of right lung epithelium)) [PMID 21408140]